(-)-Salsoline (Homo sapiens): relations recorded in Recon X
Pathway Commons derived these pairs by rule from the database's reactions. Any PMIDs belong to those reactions, and may not test the pair.

(-)-Salsoline is produced from (S)-salsolinol [PMID 8891913, 10556560]; S-adenosyl-L-methionine [PMID 8891913, 10556560].